Organism: Prosthecochloris aestuarii (strain DSM 271 / SK 413)

Sub-pathway: L-tryptophan from chorismate
Step 2 of 5: Anthranilate phosphoribosyltransferase, gene trpD (Paes_0546), UniProt B4S5K5, EC 2.4.2.18
  N-(5-phospho-beta-D-ribosyl)anthranilate + diphosphate = 5-phospho-alpha-D-ribose 1-diphosphate + anthranilate [RHEA:11768]
  Cofactors: Mg(2+)
  Function: Catalyzes the transfer of the phosphoribosyl group of 5-phosphorylribose-1-pyrophosphate (PRPP) to anthranilate to yield N-(5'-phosphoribosyl)-anthranilate (PRA).
  Evidence for the pathway: by sequence model
Step 3 of 5: N-(5'-phosphoribosyl)anthranilate isomerase, gene trpF (Paes_0806), UniProt B4S715, EC 5.3.1.24
  N-(5-phospho-beta-D-ribosyl)anthranilate = 1-(2-carboxyphenylamino)-1-deoxy-D-ribulose 5-phosphate [RHEA:21540]
  Evidence for the pathway: by sequence model
Step 5 of 5: Tryptophan synthase alpha chain, gene trpA (Paes_0683), UniProt B4S6H5, EC 4.2.1.20
  (1S,2R)-1-C-(indol-3-yl)glycerol 3-phosphate + L-serine = D-glyceraldehyde 3-phosphate + L-tryptophan + H2O [RHEA:10532]
  Function: The alpha subunit is responsible for the aldol cleavage of indoleglycerol phosphate to indole and glyceraldehyde 3-phosphate.
  Evidence for the pathway: by sequence model

Pathway: L-tryptophan biosynthesis (amino-acid biosynthesis) in Prosthecochloris aestuarii (strain DSM 271 / SK 413).
